Left side:
- medicarpin: CHEBI:16114; formula C16H14O4, charge 0; SMILES COc1ccc2c(c1)OC1c3ccc(O)cc3OCC21
- H2O [water]: CHEBI:15377; formula H2O, charge 0; SMILES O
Right side:
- 4'-methoxyisoflavan-2',4,7-triol [(3R)-7,2'-dihydroxy-4'-methoxyisoflavanol]: CHEBI:71335; formula C16H16O5, charge 0; SMILES COc1ccc([C@@H]2COc3cc(O)ccc3C2O)c(O)c1
Reaction SMILES (left to right): COC1=CC=C2C(=C1)OC1C3=C(C=C(O)C=C3)OCC21.[H]O[H]>>COC1=CC=C([C@@H]2COC3=CC(O)=CC=C3C2O)C(O)=C1
Status: approved, chemically balanced.

Literature: PMID:7625843, PMID:7805842, PMID:8071365

These participants make up RHEA:35407: medicarpin + H2O = 4'-methoxyisoflavan-2',4,7-triol
Gene Ontology function: GO:0140859 pterocarpan synthase activity
General form of 1 reaction(s):
- (3R,4R)-7,2'-dihydroxy-4'-methoxyisoflavanol = (-)-medicarpin + H2O (RHEA:35811)
